A drug

Properties:
Formula: C21H19ClN4O4. CH4SO3
Exact mass: 522.0976
Mol weight: 522.96

Efficacy:
Antineoplastic, Receptor tyrosine kinase inhibitor

Diseases:
Thyroid cancer
Renal cell carcinoma
Hepatocellular carcinoma
Endometrial cancer

Targets:
VEGFR1 (FLT1)
VEGFR2 (KDR)
VEGFR3 (FLT4)
FGFR
RET

Pathways of the targets:
MAPK signaling pathway (hsa04010)
VEGF signaling pathway (hsa04370)
Pathways in cancer (hsa05200)
Thyroid cancer (hsa05216)

Metabolism:
Enzyme: CYP3A
Transporter: ABCB1

Class:
Antineoplastic
DG01918  Tyrosine kinase inhibitor
DG01917  Receptor tyrosine kinase inhibitor
Metabolizing enzyme substrate
DG01633  CYP3A/CYP3A4 substrate
Transporter substrate
DG01665  ABCB1 substrate

Name of this drug: Lenvatinib mesylate (USAN)
KEGG drug D09920
Also called: Lenvatinib mesilate (JAN); Lenvima (TN)

Classification:
Anatomical Therapeutic Chemical (ATC) classification > L ANTINEOPLASTIC AND IMMUNOMODULATING AGENTS > L01 ANTINEOPLASTIC AGENTS > L01E PROTEIN KINASE INHIBITORS > L01EX Other protein kinase inhibitors > L01EX08 Lenvatinib
USP drug classification > Antineoplastics > Molecular Target Inhibitors > Multitargeted Kinase Inhibitors > Lenvatinib
Therapeutic category of drugs in Japan > 4  Agents affecting cellular function > 42  Antineoplastics > 429  Miscellaneous > 4291  Other Antitumors
Drug groups > Antineoplastic > DG01918  Tyrosine kinase inhibitor > DG01917  Receptor tyrosine kinase inhibitor > DG01362  Lenvatinib
Drug groups > Metabolizing enzyme substrate > DG01633  CYP3A/CYP3A4 substrate > DG01362  Lenvatinib
Drug groups > Transporter substrate > DG01665  ABCB1 substrate > DG01362  Lenvatinib
Target-based classification of drugs > Protein kinases > Receptor tyrosine kinases (RTK) > FGFR family > FGFR
Target-based classification of drugs > Protein kinases > Receptor tyrosine kinases (RTK) > VEGFR family > VEGFR1 (FLT1)
Target-based classification of drugs > Protein kinases > Receptor tyrosine kinases (RTK) > VEGFR family > VEGFR2 (KDR)
Target-based classification of drugs > Protein kinases > Receptor tyrosine kinases (RTK) > VEGFR family > VEGFR3 (FLT4)
Target-based classification of drugs > Protein kinases > Receptor tyrosine kinases (RTK) > RET family > RET
New drug approvals in the USA [br08319.html] > New molecular entities and new therapeutic biological products
New drug approvals in Europe [br08329.html] > European public assessment reports (EPAR) authorised medicine
New drug approvals in Japan [br08318.html] > Drugs with new active ingredients
New drug approvals in the USA, Europe and Japan [br08328.html] > Approval dates by FDA, EMA and PMDA
Drug metabolizing enzymes and transporters [br08309.html] > Drug metabolizing enzymes
Drug metabolizing enzymes and transporters [br08309.html] > Drug transporters

Comment:
Therapeutic category: 4291
ATC code: L01EX08
Chemical structure group: DG01362
Product (DG01362): D09920<JP/US>

Cross-references:
CAS: 857890-39-2
PubChem: 135626657
LigandBox: D09920
